UBXN1
Organism: Homo sapiens
Identifier: Q04323
Protein name: UBX domain-containing protein 1

Regulation collected from pathway and interaction resources:
- MAPK12 (Mitogen-activated protein kinase 12) acts on UBXN1 [dbPTM; PMID 15362974, 17287340]
- ATR (Serine/threonine-protein kinase ATR) acts on UBXN1 [SPIKE; PMID 18077418]
- Signalling regulators without a cited paper, each acts on UBXN1: CDK2 [HPRD, PhosphoSite, iPTMnet, phosphoELM]
- Signalling regulators without a cited paper, each inhibits UBXN1: SNCA [Wang]
- FOXP3 (Forkhead box protein P3) regulates transcription of UBXN1 [HTRIdb; PMID 20554955]
- Phosphorylation at Ser199 by CDK2 [HPRD, PhosphoSite, phosphoELM]
- Phosphorylation at Ser200 by MAPK12 [dbPTM; PMID 15362974, 17287340]; CDK2 [HPRD, PhosphoSite, phosphoELM]
- Phosphorylation at Ser202 by CDK2 [HPRD, PhosphoSite, phosphoELM]
- Binding partners, no direction known: PLAA [HINT, HuRI, IntAct; PMID 18775313, 25416956]; UBC [BioGRID, HINT, InnateDB; PMID 32039147, 15362974, 19285159, 20351172, 21135095, 28190767, 31699778]; VCP [HINT, IntAct; PMID 15362974, 18775313, 21135095, 25416956]

Intercellular roles and location: intracellular